Organism: Photorhabdus laumondii subsp. laumondii (strain DSM 15139 / CIP 105565 / TT01) (Photorhabdus luminescens subsp. laumondii)

Sub-pathway: pyridoxine 5'-phosphate from D-erythrose 4-phosphate
Step 1 of 5: D-erythrose-4-phosphate dehydrogenase, gene epd (plu0955), UniProt Q7N7Z6, EC 1.2.1.72
  D-erythrose 4-phosphate + NAD(+) + H2O = 4-phospho-D-erythronate + NADH + 2 H(+) [RHEA:12056]
  Location: Cytoplasm
  Evidence for the pathway: by sequence model
Step 2 of 5: Erythronate-4-phosphate dehydrogenase, gene pdxB (plu3175), UniProt Q7N2B2, EC 1.1.1.290
  4-phospho-D-erythronate + NAD(+) = (R)-3-hydroxy-2-oxo-4-phosphooxybutanoate + NADH + H(+) [RHEA:18829]
  Location: Cytoplasm
  Function: Catalyzes the oxidation of erythronate-4-phosphate to 3-hydroxy-2-oxo-4-phosphonooxybutanoate.
  Evidence for the pathway: by sequence model
Step 3 of 5: Phosphoserine aminotransferase, gene serC (plu1619), UniProt Q7N6D6, EC 2.6.1.52
  O-phospho-L-serine + 2-oxoglutarate = 3-phosphooxypyruvate + L-glutamate [RHEA:14329]
  4-(phosphooxy)-L-threonine + 2-oxoglutarate = (R)-3-hydroxy-2-oxo-4-phosphooxybutanoate + L-glutamate [RHEA:16573]
  Cofactors: pyridoxal 5'-phosphate
  Location: Cytoplasm
  Evidence for the pathway: by sequence model
Step 5 of 5: Pyridoxine 5'-phosphate synthase, gene pdxJ (plu3337), UniProt Q7N1X8, EC 2.6.99.2
  3-amino-2-oxopropyl phosphate + 1-deoxy-D-xylulose 5-phosphate = pyridoxine 5'-phosphate + phosphate + 2 H2O + H(+) [RHEA:15265]
  Location: Cytoplasm
  Function: Catalyzes the complicated ring closure reaction between the two acyclic compounds 1-deoxy-D-xylulose-5-phosphate (DXP) and 3-amino-2-oxopropyl phosphate (1-amino-acetone-3-phosphate or AAP) to form pyridoxine 5'-phosphate (PNP) and inorganic phosphate.
  Evidence for the pathway: by sequence model

Pathway: pyridoxine 5'-phosphate biosynthesis (cofactor biosynthesis) in Photorhabdus laumondii subsp. laumondii (strain DSM 15139 / CIP 105565 / TT01) (Photorhabdus luminescens subsp. laumondii).
